Possible Homo sapiens genes, matched automatically to the figure's text: IL18, 107966124, LEP, FGB, LEPR, LPL, NOS2, LTA, BCL2, AKT1, RELA, CHRM2, MRAS, MTTP, RXRA, NOS1, PLAU, NPC1L1, F10, NPPA, NPY, P2RY12, PF4, ADRA1A, KDR, PLAT, PLTP, PTGS2, CD40LG, TNF, ICAM1, PROC, KCNMA1, INSR, CCL2, CAT, TF, APOB, TFPI, TGFBI, THBD, THBS1, TLR4, VWF

Caption: . Signaling pathways of SMY known-CHD PPI network (red diamond stands for signaling pathway; pink circle stands for SMY known targets; blue circle stands for CHD targets; purple target stands for SMY known-CHD targets).
Paper: Exploring the mechanism of Shengmai Yin for coronary heart disease based on systematic pharmacology and chemoinformatics. Yan Jiang, et al. Biosci Rep. 2020 Jun 26;40(6):BSR20200286. PMC7286881, F14
Pathway figure: Exploring the mechanism of Shengmai Yin for coronary heart disease based on systematic pharmacology and chemoinformatics
